Ligand: ESAM
Organism: Homo sapiens
Protein name: Endothelial cell-selective adhesion molecule

Receptors in cell-cell communication lists:
ESAM (Endothelial cell-selective adhesion molecule): listed by CellChatDB v2, CellPhoneDB v5, ConnectomeDB2025, ICELLNET v2, NicheNet v1, NicheNet v2; ESAM signalling; cell-cell contact; KEGG: hsa04514; adhesion-adhesion; Cell adhesion; PMID 11279107
ROBO3 (Roundabout homolog 3): listed by NicheNet v2